Glutathione synthetase (gshB, b2947, UniProt P04425); also called GSH synthetase, GSH-S, GSHase, Glutathione synthase

Organism: Escherichia coli K-12 MG1655
EC: 6.3.2.3
General function: Involved in ATP binding
Specific function: ATP + gamma-L-glutamyl-L-cysteine + glycine = ADP + phosphate + glutathione

Reactions
gamma-Glutamylcysteine + Glycine + Adenosine triphosphate => Hydrogen ion + Phosphate + Adenosine diphosphate + Glutathione + ADP

Metabolites
Adenosine triphosphate; ADP; gamma-Glutamylcysteine; Glutathione; Glycine; Hydrogen ion; Inorganic phosphate; Phosphate

Gene Ontology
Function: acid-amino acid ligase activity; adenyl nucleotide binding; adenyl ribonucleotide binding; ATP binding; binding; catalytic activity; glutathione synthase activity; ligase activity; ligase activity, forming carbon-nitrogen bonds; nucleoside binding; purine nucleoside binding
Process: cellular metabolic process; glutathione biosynthetic process; glutathione metabolic process; metabolic process; peptide metabolic process

References
PMID 9278503, PMID 6393055, PMID 16738553, PMID 3042775, PMID 9010922, PMID 1540581, PMID 8241129, PMID 8445637